Riboflavin biosynthesis in Staphylococcus aureus (strain JH1)

Class: Cofactor biosynthesis

Sub-pathway: riboflavin from 2-hydroxy-3-oxobutyl phosphate and 5-amino-6-(D-ribitylamino)uracil
Step 1 of 2: 6,7-dimethyl-8-ribityllumazine synthase, gene ribH (SaurJH1_1855), UniProt A6U2N1, EC 2.5.1.78
  (2S)-2-hydroxy-3-oxobutyl phosphate + 5-amino-6-(D-ribitylamino)uracil = 6,7-dimethyl-8-(1-D-ribityl)lumazine + phosphate + 2 H2O + H(+) [RHEA:26152]
  Function: Catalyzes the formation of 6,7-dimethyl-8-ribityllumazine by condensation of 5-amino-6-(D-ribitylamino)uracil with 3,4-dihydroxy-2-butanone 4-phosphate. This is the penultimate step in the biosynthesis of riboflavin.
  Evidence for the pathway: by sequence model
